A logical model

- FOXP3: levels 0-1. FOXP3 forkhead box P3 with exon 7, Transcription Factor [1] [2].   Effector T (Teff) cells can transiently express FOXP3 upon activation. STAT5-signaling cytokine induces FOXP3 upregulation in vitro in activated human T effec cells, Figure 1(expression data in human cells)  [3].   Auto-activated: Figure 4, (binding and functional data in mice model) [4].  Activated by NFAT and SMAD3: Figure 4, 6 and 7 (binding and functional data in mice cells) [5].  Inhibited by RORGT: Figure 1, 2, 4 and 5 (binding and functional data in human cells) [6].  We assume that Stat1 inhibits Foxp3, Figure S1, putat
- IL2R: levels 0-2. Activated by its subchain(s) IL2RA, IL2RB, CGC and by its associated cytokine(s) (secreted IL2).  When the IL2RA chain is present, a functional state of the receptor or a higher activation level is reached.
- IL2RA: levels 0-1. Interleukin 2 receptor subunit alpha (CD25) [1].   IL2RA is a subchain of the IL-2 receptor [2].   Activated by NFKB:  Analysis of the human IL-2Rα promoter region revealed PRRI as a critical element that contains an NF-κB binding, Figure 3 (Binding and Functional data in human cells)  [3].   Activated by NFAT:  Two NFAT sites in the intronic PRRIV enhancer and two NFAT sites located at approximately −585 and −650 in the mouse IL-2Rα gene were reported to control IL-2Rα promoter activity in T cells, Figure 1and 2 (Functional and binding data in mice and data also corroborated in human cells) [
- IL2RB: levels 0-1. Interleukin 2 receptor subunit beta [1].  IL2RB is a subchain of the IL-2 and IL-15 receptors [2].  We consider the constitutively expression of IL2RB.
- STAT5B: levels 0-2. Stat5B, signal transducer and activator of transcription 5B, transcription factor [1] [2].   Activated by IL2R: (functional  and binding data in human cells) [3].  Inhibited by ERK, Figure 2 [4].   The presence of  IL2 receptor at a high level (= 2) leads to obtain a STAT5B = 2 level, provided that ERK is not present, otherwise, STAT5B will be equal to 1, likewise a low level of IL2R = 1 and the non-presence of ERK, lead to STAT5B = 1.
- CGC: levels 0-1. Common Chain Gamma (Interleukin 2 receptor subunit gamma) [1].  CGC is a subchain shared by the IL-2, IL-4, IL-15 and IL-21 receptors [2].  We consider the constitutively expression of CGC.
- IL2: levels 0-1. Interleukin 2 [1] [2].  IL2 secreted by the cell.   Activated by NFKB: Figure 6 and 7 (binding and functional data in mice model) [3].   Activated by NFAT: Figure 2C (functional data in mice model) [4].  AP1 forms part of the TFs to induce IL2.  NFKB, NFAT, AP1, cooperates together on the IL2 transcription [5].   SATB1 is a negative regulator of IL12 and IL2Ralpha. SATB1 directly binds to the upstream regulatory region of IL2Ralpha, Figure 1 (Binding data in human cells) [6].   Inhibited by Foxp3: Figure 1A (functional data in mice model) [7].
- Smad2: levels 0-1. Smad 2, SMAD family member 2 [1] [2]- Smad 3, SMAD family member 3 [3] [4].   Smad2 and Smad3 are activated by TGFB   [5].  Functional and binding data in mice model show that Smad2 and Smad3 are necessary for the differentiation of Tregs, Figure 1 [6] through the activation of FOXP3 and IL2RA. In other hand, Smad2 is required for IL17 differentiation, Figure 3 [6] but Smad3 inhibits it, Figure 2 and 3 [7], this indicates unique targets genes of specific SMADs.  We consider these interactions in the model with one unique node for Smad2 and Smad3, but in the annotation of IL17A and FOXP3 we spe
- STAT5A: levels 0-2. Stat5A, signal transducer and activator of transcription 5A, transcription factor [1] [2].   Activated by IL2R: (functional and bindind data in human cells) [3].  Activated by IL12 and IL1B, these interactions are hypothesis based on experimental results of qPCR, where we observe that the expression of STAT5A was higher with the addition of IL12 and IL1B together in the medium, in comparison with IL1B or IL12 alone. Experiment CC9. Although the presence of IL2R=2; IL12 and IL1 cytokines are necessary to obtain STAT5A in a high level.
- GP130: levels 0-1. Glycoprotein 130 (Interleukin 6 signal transducer pseudogene 1) [1].   GP130 is a subunit of IL-6, IL-21, IL-23 and IL-27 receptors [2].  We consider the constituvely expression of GP130.
- IL23R: levels 0-1. IL23R, interleukin 23 receptor [1] Activated by its subchain(s) IL12RB1, GP130 and by its associated cytokine(s) (external IL23) [2].    Activated by RORGt:  Results suggest that RORγt contributes to directing the expression of IL23R, Fig 1b (Functional data in mice model) [3].  Activated by Stat3:  Residual expression of IL-23R, consistently found in the absence of RORγt, may be directed by STAT3. IL-23R expression is completely abrogated in STAT3-deficient cells, Figure 3C (Functional data in mice model) [4].  Myd88-deficient Th17 cells show reduced IL23R expression and mTOR activation leadi
- FOXP3_2: levels 0-1. FOXP3 forkhead box P3 isoform, excision of exon 7.   IL1b promotes excision of FOXP3 exon7, Figure 2  (human cells and biopsies) [1]. Although the article directly mentions the participation of IL1B in the induction of FOXP3 isoform, we suggest that it does so through the receptor.  MINA promotes the Th17 program and inhibits the FOXP3 expression, Figure 5, Experimental validation in mice models [2].  FOXP3 is an inhibitor of SATB1 (see SATB1 annotation).  -------------------------------------------------------------------------------------------------------------------------------------------
- SATB1: levels 0-1. SATB1, DNA binding protein SATB1[1].   FOXP3 acts as a transcriptional repressor, directly supressing the SATB1 locus and indirectly through induction of miRNAs that bound the SATB1 3´UTR, Figure 4 (Binding data in human cells) [2]. They do not indicate exactly which isoform of FOXP3 inhibits SATB1, in this model it is considered the inhibition of SATB1 by FOXP3delta7 (induced by IL1R) like a hypothetical interaction.  SATB1 is induced by RORGt. This interaction was predicted in [3]. Yosef's model does not specify whether the interaction is positive or negative and we hypothesize that it is po
- MINA: levels 0-1. MINA,   MINA is induced by RORGt, validation using a RORGt-knockout mice model [1].   MINA is inhibited by STAT5A. This interaction was predicted in [1]. Yosef's model does not specify whether the interaction is positive or negative and we hypothesize that it is negative in base of TFs expression data (qPCR measurements developed in our lab). --------------------------------------------------------------------------------------------------------------------------------------------- In the experimental results, we observe that FOXP3 is expressed in greater quantity in the Th17 condition, while
- RUNX1: levels 0-2. RUNX1, Runt-related transcription factor [1] [2].   Is activated by RORGt, interaction predicted in [3] (Binding data).   Is activated by STAT3, interaction predicted in [3] (Binding data).   An overexpression of Runx1 is important to reverse the inhibitory effects of Tbet on IL17A production by Th17 cells, for this reason, we consider two levels of Runx1 in the model.
- RORA: levels 0-1. RORA, RAR related Orphan Receptor alpha, transcription factor [1] [2].   RORA is highly expressed in Th17 cells in a STAT3-dependent manner, Figure 1c (Functional data in mice model) [3].   Is activated by IRF4, RUNX1, RORGt, these interactions were predicted in [4] (Bindind data). We assume that a positive interaction is established between the three components and RORA.   Hypothesis: IL23R induces directly the expression of RORA, we assume this hypothesis in based on experimental results (qPCR) Experiment CC9.
- IL6R: levels 0-1. IL6R, interleukin 6 receptor [1].  Activated by its subchain(s) IL6R and GP130 and by its associated cytokine(s) (external and autocrine IL6) [2].
- TGFBR: levels 0-1. Transforming growth factor beta receptor 1 [1].   Activated by its subchain(s) and by its associated cytokine(s) (external TGFB) [2].
- IL6_In: levels 0-1; fixed
- CXCR4: levels 0-1. C-X-C motif chemokine receptor 4, CXCR4 [1], [2].     We hypothesized that cxcr4 is inhibited by IL12 + IL1B based on our experimental data.
- ITK: levels 0-2. Interleukin-2 inducible T cell kinase, ITK [1] [2].  ITK participates in the crosstalk between TCR and cytokine signaling that differentially affects the activation of distinct signaling pathways involving mTOR and STAT5 activation downstream of IL2.   ITK is activated by TCR [3].   We hypothesized that cxcr4 directly activates Itk based on our experimental results.

Logical rules
- IL6_Aut: level 1 if PI3K; otherwise 0
   inputs: PI3K (activates)
   PMID 18515365
- STAT1: level 1 if IL12R or IL6R; otherwise 0
   inputs: IL6R (activates), IL12R (activates)
   PMID 9454765, PMID 19626047
- Tbet: level 1 if Tbet or (STAT1 and NFAT1 and AP1 and NFKB and not Blimp1 and not RUNX1); otherwise 0
   inputs: NFAT1 (activates), Blimp1 (inhibits), NFKB (activates), Tbet (activates), RUNX1 (inhibits), STAT1 (activates), AP1 (activates)
   PMID 23232398, PMID 12006974, PMID 20103781, PMID 18684923, PMID 21151104
- IFNg: level 1 if Tbet and RunX3 and Eomes and STAT4 and STAT1 and NFAT1 and AP1; otherwise 0
   inputs: NFAT1 (activates), Eomes (activates), STAT4 (activates), RunX3 (activates), Tbet (activates), STAT1 (activates), AP1 (activates)
   PMID 17195845, PMID 12006974, PMID 20969595, PMID 11520798, PMID 11801649, PMID 20103781
- IL12R: level 1 if IL12_In and IL12RB1 and IL12RB2; otherwise 0
   inputs: IL12RB1 (activates), IL12RB2 (activates), IL12_In (activates)
- STAT4: level 1 if IL12R; otherwise 0
   inputs: IL12R (activates)
   PMID 12370372
- STAT3: level 1 if (IL1R or IL23R or IL6R) and NFKB and AP1; otherwise 0
   inputs: IL1R (activates), IL6R (activates), IL23R (activates), NFKB (activates), AP1 (activates)
   PMID 12023369, PMID 19380824, PMID 15465816, PMID 22586032, PMID 17493959
- IL21: level 1 if STAT3 and c_Maf and NFAT1; otherwise 0
   inputs: NFAT1 (activates), c_Maf (activates), STAT3 (activates)
   PMID 20103781
- IL17A: level 1 if RORA and RORGt and NFAT2A and Smad2 and IRF4 and AHR and not (STAT5A and STAT5B) and AP1 and STAT3; otherwise 0
   inputs: RORGt (activates), STAT5A (inhibits), IRF4 (activates), RORA (activates), STAT3 (activates), AHR (activates), NFAT2A (activates), AP1 (activates), STAT5B (inhibits), Smad2 (activates)
   PMID 17404271, PMID 18607004, PMID 20103781, PMID 26750311, PMID 18164222, PMID 19818650
- IL17F: level 1 if RORGt and AHR and AP1 and IRF4 and Blimp1 and NFAT1 and (STAT3 or STAT1) and not (STAT5B and STAT5A); otherwise 0
   inputs: NFAT1 (activates), RORGt (activates), Blimp1 (activates), STAT5A (inhibits), IRF4 (activates), STAT1 (activates), STAT3 (activates), AHR (activates), AP1 (activates), STAT5B (inhibits)
   PMID 17404271, PMID 18607004, PMID 20103781, PMID 26750311, PMID 21278738, PMID 25261206
- RORGt: level 1 if (STAT3 and RUNX1) or (IRF4 and AP1 and NFAT1 and RUNX1 and not Tbet); otherwise 0
   inputs: NFAT1 (activates), IRF4 (activates), Tbet (inhibits), RUNX1 (activates), STAT3 (activates), AP1 (activates)
   PMID 21151104, PMID 17363300, PMID 17676043, PMID 20103781, PMID 23467089
- TCR: level 2 if MHCII:2 and Lck; level 1 if MHCII:1 and Lck; otherwise 0
   inputs: Lck (activates), MHCII (regulates)
   PMID 19386893
- IL1R: level 1 if IL1_In and IL1RAP and IL1R1; otherwise 0
   inputs: IL1R1 (activates), IL1RAP (activates), IL1_In (activates)
- CD28: level 1 if CD80 and Lck; otherwise 0
   inputs: CD80 (activates), Lck (activates)
   PMID 19386893
- Lck: level 1 if CD4 and TCR; otherwise 0
   inputs: TCR (activates), CD4 (activates)
   PMID 21190897, PMID 19386893
- Zap70: level 1 if Lck and TCR; otherwise 0
   inputs: TCR (activates), Lck (activates)
   PMID 29196709
- Lat: level 1 if Zap70; otherwise 0
   inputs: Zap70 (activates)
- VAV: level 1 if (Zap70 and Lat) or CD28; otherwise 0
   inputs: CD28 (activates), Zap70 (activates), Lat (activates)
   PMID 8673706, PMID 11754814
- PI3K: level 2 if TCR:2 and CD28 and RAS and IL1R; level 1 if TCR:1 and CD28 and RAS and IL1R; otherwise 0
   inputs: TCR (regulates), IL1R (activates), CD28 (activates), RAS (activates)
   PMID 12660731, PMID 18006698, PMID 18515365
- SOS: level 1 if Lat or CD28; otherwise 0
   inputs: CD28 (activates), Lat (activates)
   PMID 7737275
- PLCG: level 1 if Lat; otherwise 0
   inputs: Lat (activates)
   PMID 19386893
- Rac: level 1 if VAV; otherwise 0
   inputs: VAV (activates)
- PTEN: level 1 if FOXP3; otherwise 0
   inputs: FOXP3 (activates)
   PMID 25855357
- PIP3: level 1 if ((PI3K:1 and not PTEN) or PI3K:2) and PIP2; otherwise 0
   inputs: PI3K (regulates), PIP2 (activates), PTEN (inhibits)
   PMID 22905034
- IP3: level 1 if PLCG and PIP2; otherwise 0
   inputs: PLCG (activates), PIP2 (activates)
   PMID 19386893
- DAG: level 1 if PLCG and PIP2; otherwise 0
   inputs: PLCG (activates), PIP2 (activates)
   PMID 19386893
- PKCO: level 1 if DAG or PIP3; otherwise 0
   inputs: DAG (activates), PIP3 (activates)
   PMID 11956228, PMID 22905034, PMID 26528291
- RAS: level 1 if SOS or DAG; otherwise 0
   inputs: SOS (activates), DAG (activates)
   PMID 19386893
- ERK1_2: level 1 if RAS and ITK; otherwise 0
   inputs: ITK (activates), RAS (activates)
   PMID 19386893, PMID 20237289
- c_Fos: level 1 if ERK1_2; otherwise 0
   inputs: ERK1_2 (activates)
- AP1: level 1 if c_Fos and c_Jun; otherwise 0
   inputs: c_Fos (activates), c_Jun (activates)
   PMID 19386893
- MEKK1: level 1 if RAS or Rac; otherwise 0
   inputs: Rac (activates), RAS (activates)
   PMID 10702308, PMID 7744823, PMID 19386893
- TAK1: level 1 if PKCO or TRAF6; otherwise 0
   inputs: PKCO (activates), TRAF6 (activates)
   PMID 22941947, PMID 15125833, PMID 10702308
- c_Jun: level 1 if MEKK1 or TAK1; otherwise 0
   inputs: TAK1 (activates), MEKK1 (activates)
   PMID 23028407
- NFAT1: level 1 if IP3; otherwise 0
   inputs: IP3 (activates)
   PMID 19386893
- NFKB: level 1 if IKK; otherwise 0
   inputs: IKK (activates)
   PMID 19386893
- IKK: level 1 if PKCO or TAK1; otherwise 0
   inputs: TAK1 (activates), PKCO (activates)
   PMID 17544292
- c_Maf: level 1 if STAT3; otherwise 0
   inputs: STAT3 (activates)
   PMID 15728480
- Myd88: level 1 if IL1R; otherwise 0
   inputs: IL1R (activates)
   PMID 9430229
- IRAK1_4: level 1 if Myd88; otherwise 0
   inputs: Myd88 (activates)
   PMID 9430229
- TRAF6: level 1 if IRAK1_4; otherwise 0
   inputs: IRAK1_4 (activates)
   PMID 18070982
- Blimp1: level 2 if STAT3 and STAT5B; level 1 if STAT4 and STAT5B and not STAT3; otherwise 0
   inputs: STAT4 (activates), STAT3 (activates), STAT5B (activates)
   PMID 26750311, PMID 25073792, PMID 22318729, PMID 18370921
- RunX3: level 1 if Tbet; otherwise 0
   inputs: Tbet (activates)
   PMID 17195845
- Eomes: level 1 if RunX3; otherwise 0
   inputs: RunX3 (activates)
   PMID 20399120
- IRF4: level 1 if AP1 and NFKB; otherwise 0
   inputs: NFKB (activates), AP1 (activates)
   PMID 25833963, PMID 24782159
- AHR: level 1 if STAT3; otherwise 0
   inputs: STAT3 (activates)
   PMID 24127753
- NFAT2: level 1 if IP3; otherwise 0
   inputs: IP3 (activates)
   PMID 19386893
- NFAT4: level 1 if IP3; otherwise 0
   inputs: IP3 (activates)
   PMID 19386893
- NFAT2A: level 2 if (not (FOXP3 and NFAT1) and ((NFAT1 and NFAT4 and ITK) or (NFAT1 and NFAT2)) and NFAT2A:2 and ITK) or (not (FOXP3 and NFAT1) and NFAT2A:2 and ITK); level 1 if not FOXP3 and NFAT1 and (NFAT4 or NFAT2) and not NFAT2A:2 and ITK; otherwise 0
   inputs: NFAT1 (dual effect), FOXP3 (inhibits), NFAT4 (activates), NFAT2 (activates), NFAT2A (activates), ITK (activates)
   PMID 15928679, PMID 26324768, PMID 19564342, PMID 19818650
- FOXP3: level 1 if FOXP3 or (STAT5B and NFAT1 and Smad2 and not STAT1 and not RORGt); otherwise 0
   inputs: NFAT1 (activates), FOXP3 (activates), RORGt (inhibits), STAT1 (inhibits), STAT5B (activates), Smad2 (activates)
   PMID 18270368, PMID 20072126, PMID 18157133, PMID 20427770, PMID 17298177
- IL2R: level 2 if CGC and IL2RA and IL2 and IL2RB; level 1 if CGC and IL2RB and not IL2RA and IL2; otherwise 0
   inputs: IL2 (activates), IL2RA (activates), CGC (activates), IL2RB (activates)
- IL2RA: level 1 if ((Smad2 and FOXP3) or STAT5B) and NFKB and NFAT2A and not SATB1; otherwise 0
   inputs: FOXP3 (activates), NFKB (activates), NFAT2A (activates), STAT5B (activates), SATB1 (inhibits), Smad2 (activates)
   PMID 2497520, PMID 9763616, PMID 16087671, PMID 16911870, PMID 23467089, PMID 15713622
- STAT5B: level 2 if (IL2R and not ERK1_2) or not ERK1_2; level 1 if IL2R and not ((IL2R and not ERK1_2) or not ERK1_2); otherwise 0
   inputs: IL2R (regulates), ERK1_2 (inhibits)
   PMID 7479881, PMID 23080204
- IL2: level 1 if NFKB and AP1 and NFAT1 and not SATB1 and not FOXP3; otherwise 0
   inputs: NFAT1 (activates), FOXP3 (inhibits), NFKB (activates), AP1 (activates), SATB1 (inhibits)
   PMID 16275766, PMID 11163226, PMID 20103781, PMID 15713622, PMID 15790681
- Smad2: level 1 if TGFBR; otherwise 0
   inputs: TGFBR (activates)
   PMID 20656683, PMID 19887374
- STAT5A: level 2 if IL2R and IL12R and IL1R; level 1 if ((IL2R and IL1R) or (IL2R and IL12R)) and not (IL12R and IL1R and IL2R); otherwise 0
   inputs: IL1R (activates), IL12R (activates), IL2R (regulates)
   PMID 7479881
- IL23R: level 1 if (IL23_In and GP130 and IL12RB1 and STAT3 and RORGt) or (Myd88 and STAT3 and RORGt); otherwise 0
   inputs: IL12RB1 (activates), RORGt (activates), GP130 (activates), IL23_In (activates), Myd88 (activates), STAT3 (activates)
   PMID 17581537, PMID 17277312, PMID 23341605
- FOXP3_2: level 1 if IL1R and not MINA; otherwise 0
   inputs: IL1R (activates), MINA (inhibits)
   PMID 26441347, PMID 23467089
- SATB1: level 1 if RORGt and not FOXP3_2; otherwise 0
   inputs: RORGt (activates), FOXP3_2 (inhibits)
   PMID 21841785, PMID 23467089
- MINA: level 1 if RORGt and not STAT5A; otherwise 0
   inputs: RORGt (activates), STAT5A (inhibits)
   PMID 23467089
- RUNX1: level 2 if STAT3 and RORGt; level 1 if STAT3 and not RORGt; otherwise 0
   inputs: RORGt (activates), STAT3 (activates)
   PMID 23467089
- RORA: level 1 if IRF4 and STAT3 and RUNX1 and RORGt and IL23R; otherwise 0
   inputs: RORGt (activates), IL23R (activates), IRF4 (activates), RUNX1 (activates), STAT3 (activates)
   PMID 18164222, PMID 23467089
- IL6R: level 1 if (IL6_Aut and GP130) or (IL6_In and GP130); otherwise 0
   inputs: IL6_In (activates), GP130 (activates), IL6_Aut (activates)
- TGFBR: level 1 if TGFB_In; otherwise 0
   inputs: TGFB_In (activates)
- CXCR4: level 1 if not (IL12R and IL1R); otherwise 0
   inputs: IL1R (inhibits), IL12R (inhibits)
- ITK: level 2 if TCR and CXCR4; level 1 if TCR and not CXCR4; otherwise 0
   inputs: TCR (activates), CXCR4 (activates)
   PMID 24534190

This is Model_Th1_Th17_November_2020 (GINsim logical model, repository sybila/biodivine-boolean-models). (part 2 of 2)